SynGO synapse annotation of Shroom4
GO-CAM causal activity model. Organism: Rattus norvegicus.
Rationale: Supplementary Fig. 1a The subcellular localization of Shrm4 was first investigated in cultured rat hippocampal neurons at 18 days in vitro (DIV) by immunostaining and found colocalization with presynaptic (Bassoon) and postsynaptic markers of excitatory (PSD-95) and inhibitory (GABAAb3) synapses (Supplementary Fig. 1a). Supplementary Fig. 1b; Supplementary Table 1 By using electron microscopy and post-embedding immunogold methods with an anti-Shrm4 antibody2, gold nanoparticles were identified in pre and post-synaptic areas and along dendrites (Supplementary Fig. 1b; Supplementary Table 1). Supplementary Fig. 1c Biochemical fractionation of adult rat brain hippocampi and cortices revealed enrichment of Shrm4 in the postsynaptic density (PSD) fraction further confirming its presence at synapses (Supplementary Fig. 1c). Fig. 1c; Supplementary Fig. 1e Moreover, direct stochastic optical reconstruction microscopy (dSTORM) of 14DIV hippocampal neurons revealed that Shrm4 and GABABRs co-cluster in neurons (Fig. 1c; Supplementary Fig. 1e).. Experimental description: From M&M Primary hippocampal neurons were prepared from Wistar E18 rat brains and plated onto coverslips coated with poly-D-lysine (0.25 mg/ml) at 75,000 per well for immunochemistry, or 300,000 per well for GST pull-down, co-immunoprecipitation and lentivirus infection Shrm4 antibody @ PMID:17009331

Annotated activities:
1. activity of Shroom4 [cell fractionation, cell-based assay, electron microscopy, immunodetection assay, super-resolution microscopy: PMID 28262662]
   occurs in: presynapse (part of glutamatergic synapse (part of hippocampal formation)) [PMID 28262662]

2. activity of Shroom4 [cell fractionation, cell-based assay, electron microscopy, immunodetection assay, super-resolution microscopy: PMID 28262662]
   occurs in: presynapse (part of GABA-ergic synapse (part of hippocampal formation)) [PMID 28262662]

Gene products: Shroom4